Organism: Bacillus subtilis (strain 168)

Member: Oxygen-independent coproporphyrinogen-III oxidase-like protein HemZ, gene hemZ (BSU09840), UniProt Q796V8, EC 1.3.99.-
  Cofactors: [4Fe-4S] cluster
  Function: Involved in the biosynthesis of porphyrin-containing compound.

Sub-pathway: 5-aminolevulinate from L-glutamyl-tRNA(Glu)
Step 1 of 2: Glutamyl-tRNA reductase, gene hemA (BSU28170), UniProt P16618, EC 1.2.1.70
  (S)-4-amino-5-oxopentanoate + tRNA(Glu) + NADP(+) = L-glutamyl-tRNA(Glu) + NADPH + H(+) [RHEA:12344]
  Function: Catalyzes the NADPH-dependent reduction of glutamyl-tRNA(Glu) to glutamate 1-semialdehyde (GSA).
  Evidence for the pathway: by sequence model
Step 2 of 2: Glutamate-1-semialdehyde 2,1-aminomutase 2, gene gsaB (BSU08710), UniProt P71084, EC 5.4.3.8
  (S)-4-amino-5-oxopentanoate = 5-aminolevulinate [RHEA:14265]
  Cofactors: pyridoxal 5'-phosphate
  Location: Cytoplasm
Step 2 of 2: Glutamate-1-semialdehyde 2,1-aminomutase, gene hemL (BSU28120), UniProt P30949, EC 5.4.3.8
  (S)-4-amino-5-oxopentanoate = 5-aminolevulinate [RHEA:14265]
  Cofactors: pyridoxal 5'-phosphate
  Location: Cytoplasm

Sub-pathway: coproporphyrinogen-III from 5-aminolevulinate
Step 1 of 4: Delta-aminolevulinic acid dehydratase, gene hemB (BSU28130), UniProt P30950, EC 4.2.1.24
  2 5-aminolevulinate = porphobilinogen + 2 H2O + H(+) [RHEA:24064]
  Cofactors: Zn(2+)
Step 2 of 4: Porphobilinogen deaminase, gene hemC (BSU28150), UniProt P16616, EC 2.5.1.61
  4 porphobilinogen + H2O = hydroxymethylbilane + 4 NH4(+) [RHEA:13185]
  Cofactors: dipyrromethane
  Function: Tetrapolymerization of the monopyrrole PBG into the hydroxymethylbilane pre-uroporphyrinogen in several discrete steps.
Step 3 of 4: Uroporphyrinogen-III synthase, gene hemD (BSU28140), UniProt P21248, EC 4.2.1.75
  hydroxymethylbilane = uroporphyrinogen III + H2O [RHEA:18965]
Step 4 of 4: Uroporphyrinogen decarboxylase, gene hemE (BSU10120), UniProt P32395, EC 4.1.1.37
  uroporphyrinogen III + 4 H(+) = coproporphyrinogen III + 4 CO2 [RHEA:19865]
  Location: Cytoplasm

Pathway: protoporphyrin-IX biosynthesis (porphyrin-containing compound metabolism) in Bacillus subtilis (strain 168).
